dibenzofuran degradation (MetaCyc pathway)

4 reactions in ModelSEED biochemistry, ordered through shared intermediates.

1. NADH + O2 + H+ + Dibenzofuran => NAD + 2,2',3-Trihydroxybiphenyl
  R05434, rxn03734; EC 1.14.12.-
2. O2 + 2,2',3-Trihydroxybiphenyl => H+ + 2-Hydroxy-6-oxo-6-(2-hydroxyphenyl)-hexa-2,4-dienoate
  R05411, rxn03711; EC 1.13.11.-
3. H2O + 2-Hydroxy-6-oxo-6-(2-hydroxyphenyl)-hexa-2,4-dienoate => H+ + SALC + 2-keto-4-pentenoate
  R608-RXN.c, rxn20768; EC 3.7.1.8; dG'0 -16.7 +/- 0.6 kcal/mol (eQuilibrator)
4. H2O + 2-Hydroxy-6-oxo-6-(2-hydroxyphenyl)-hexa-2,4-dienoate => H+ + SALC + (2Z)-2-hydroxypenta-2,4-dienoate
  unnamed reaction, rxn43673; dG'0 -12.2 +/- 0.6 kcal/mol (eQuilibrator)

Classes: Aromatic Compound Degradation; Degradation/Utilization/Assimilation